Flame Retardants (part 1 of 2)
Homo sapiens, Comparative Toxicogenomics Database, MeSH D005411

Flame Retardants results in increased expression of mRNA:
- ADAMTS6, ANGPTL4, COL13A1, CPT1A, DACT1, FAM167A, FZD8, GDNF, GRIA2, HMGA1, HMGA2, HSPH1, NRP1, RND3, SHISA2, SLC19A2, SLC6A6, SMIM29, SPOCD1, SSH1, TMEM138, URB2 (PMID 27219277)
- CASP1, CASP10, CCNC, CCND1, CDKN1A, CYP1A1, CYP2E1, DDIT3, EGR1, GADD45A, HMOX1, IL1B, IL6, MDM2, SERPINE1, SOD2, TNFRSF1A (PMID 26808241)
- CYP11A1, CYP11B2, CYP17A1, CYP19A1, CYP21A2, HMGCR, HSD17B1, HSD17B4, HSD3B2, STAR (PMID 17447562)
- TP53, TXN, TXN2, TXNRD1, TXNRD2 (PMID 19858236)
- TFF1 (PMID 21457653)

Flame Retardants results in decreased expression of mRNA:
- AS3MT, BDKRB1, INHA, LDHD, LGALS12, LNPK, MAP2K6, MAPK4, NEBL, PRTFDC1, SEMA4G (PMID 27219277)
- CYP11B2, CYP17A1, CYP21A2, HMGCR, HSD17B1, HSD17B4, STAR (PMID 17447562)
- RAD50, TP53, UNG (PMID 26808241)
- DHCR24, TXNIP (PMID 19858236)
- SULT1E1, SULT2A1 (PMID 22446829)

Flame Retardants metabolite results in increased expression of mRNA:
- CYP11A1, CYP11B2, CYP17A1, CYP19A1, HSD17B1, HSD17B4, HSD3B2, STAR (PMID 18248924)

Flame Retardants metabolite results in decreased expression of mRNA:
- CYP11A1, CYP17A1, CYP19A1, HSD17B1, HSD17B4, HSD3B2, STAR (PMID 18248924)

Flame Retardants affects the localization of protein:
- PRKCA, PRKCE, PRKCZ (PMID 15475174)

Flame Retardants results in decreased expression of protein:
- TXN2, TXNIP, TXNRD2 (PMID 19858236)

Flame Retardants results in increased activity of protein:
- AHR (PMID 23377616)
- CASP3 (PMID 22547355)

Flame Retardants results in decreased activity of protein:
- CES1 (PMID 31268531)

Flame Retardants metabolite results in decreased activity of protein:
- CYP19A1 (PMID 18022659)

Flame Retardants results in increased expression of protein:
- FABP4 (PMID 28934090)

Flame Retardants results in increased secretion of protein:
- IL6 (PMID 27219277)

Interactions in context:
- [Plasticizers co-treated with Cosmetics co-treated with Flame Retardants co-treated with perfluorooctanoic acid co-treated with Phytoestrogens] results in increased expression of ACSS3 mRNA (PMID 33325755)
- Flame Retardants analog inhibits the reaction [Thyroxine binds to ALB protein] (PMID 29283575)
- [Plasticizers co-treated with Cosmetics co-treated with Flame Retardants co-treated with perfluorooctanoic acid co-treated with Phytoestrogens] results in increased expression of AOX1 mRNA (PMID 33325755)
- Flame Retardants binds to and results in decreased activity of AR protein (PMID 15483189, 23398518)
- Flame Retardants binds to and results in increased activity of AR protein (PMID 17149866)
- Flame Retardants inhibits the reaction [Dihydrotestosterone binds to and results in increased activity of AR protein] (PMID 15483189)
- Flame Retardants inhibits the reaction [Dihydrotestosterone results in increased activity of AR protein] (PMID 16005038)
- Flame Retardants inhibits the reaction [Metribolone results in increased activity of AR protein] (PMID 18324785)
- [Plasticizers co-treated with Cosmetics co-treated with Flame Retardants co-treated with perfluorooctanoic acid co-treated with Phytoestrogens] results in decreased expression of ARHGDIG mRNA (PMID 33325755)
- [Plasticizers co-treated with Cosmetics co-treated with Flame Retardants co-treated with perfluorooctanoic acid co-treated with Phytoestrogens] results in decreased expression of ASS1 mRNA (PMID 33325755)
- [Flame Retardants results in increased abundance of triphenyl phosphate] which results in decreased expression of ATF3 protein (PMID 39192017)
- [Flame Retardants results in increased abundance of tris(1,3-dichloro-2-propyl)phosphate] which results in decreased expression of ATF3 protein (PMID 39192017)
- [Plasticizers co-treated with Cosmetics co-treated with Flame Retardants co-treated with perfluorooctanoic acid co-treated with Phytoestrogens] results in increased expression of ATP6V0A4 mRNA (PMID 33325755)
- [Plasticizers co-treated with Cosmetics co-treated with Flame Retardants co-treated with perfluorooctanoic acid co-treated with Phytoestrogens] results in increased expression of BCAS3 mRNA (PMID 33325755)
- [Plasticizers co-treated with Cosmetics co-treated with Flame Retardants co-treated with perfluorooctanoic acid co-treated with Phytoestrogens] results in increased expression of BCL2L1 mRNA (PMID 33325755)
- [Plasticizers co-treated with Cosmetics co-treated with Flame Retardants co-treated with perfluorooctanoic acid co-treated with Phytoestrogens] results in decreased expression of BRI3BP mRNA (PMID 33325755)
- [Plasticizers co-treated with Cosmetics co-treated with Flame Retardants co-treated with perfluorooctanoic acid co-treated with Phytoestrogens] results in increased expression of C1ORF115 mRNA (PMID 33325755)
- [Plasticizers co-treated with Cosmetics co-treated with Flame Retardants co-treated with perfluorooctanoic acid co-treated with Phytoestrogens] results in decreased expression of C1QBP mRNA (PMID 33325755)
- [Plasticizers co-treated with Cosmetics co-treated with Flame Retardants co-treated with perfluorooctanoic acid co-treated with Phytoestrogens] results in increased expression of CACFD1 mRNA (PMID 33325755)
- [Plasticizers co-treated with Cosmetics co-treated with Flame Retardants co-treated with perfluorooctanoic acid co-treated with Phytoestrogens] results in decreased expression of CCN5 mRNA (PMID 33325755)
- [Plasticizers co-treated with Cosmetics co-treated with Flame Retardants co-treated with perfluorooctanoic acid co-treated with Phytoestrogens] results in increased expression of CD55 mRNA (PMID 33325755)
- [Plasticizers co-treated with Cosmetics co-treated with Flame Retardants co-treated with perfluorooctanoic acid co-treated with Phytoestrogens] results in decreased expression of CDCA5 mRNA (PMID 33325755)
- [Flame Retardants results in increased abundance of bis(1-chloro-2-propyl)phosphate] which affects the expression of CDH5 protein (PMID 33677611)
- [Plasticizers co-treated with Cosmetics co-treated with Flame Retardants co-treated with perfluorooctanoic acid co-treated with Phytoestrogens] results in decreased expression of CDV3 mRNA (PMID 33325755)
- [Plasticizers co-treated with Cosmetics co-treated with Flame Retardants co-treated with perfluorooctanoic acid co-treated with Phytoestrogens] results in increased expression of CERS4 mRNA (PMID 33325755)
- Flame Retardants promotes the reaction [CGA protein results in increased secretion of Testosterone] (PMID 21642635)
- [Flame Retardants co-treated with CGB3 protein] results in decreased expression of CYP11A1 mRNA (PMID 23347875)
- [Flame Retardants co-treated with CGB3 protein] results in decreased expression of STAR mRNA (PMID 23347875)
- Flame Retardants inhibits the reaction [[CGB3 protein co-treated with Colforsin] results in increased abundance of Cyclic AMP] (PMID 23347875)
- Flame Retardants inhibits the reaction [Colforsin promotes the reaction [CGB3 protein results in increased abundance of Cyclic AMP]] (PMID 23347875)
- Flame Retardants inhibits the reaction [Acetylcholine results in increased activity of [CHRNA4 protein binds to CHRNB2 protein]] (PMID 22547355)
- Flame Retardants inhibits the reaction [Acetylcholine results in increased activity of [CHRNA4 protein co-treated with CHRNB2 protein]] (PMID 22750351)
- [Plasticizers co-treated with Cosmetics co-treated with Flame Retardants co-treated with perfluorooctanoic acid co-treated with Phytoestrogens] results in decreased expression of CRABP1 mRNA (PMID 33325755)
- [Plasticizers co-treated with Cosmetics co-treated with Flame Retardants co-treated with perfluorooctanoic acid co-treated with Phytoestrogens] results in increased expression of CSTA mRNA (PMID 33325755)
- [Plasticizers co-treated with Cosmetics co-treated with Flame Retardants co-treated with perfluorooctanoic acid co-treated with Phytoestrogens] results in decreased expression of CTSD mRNA (PMID 33325755)
- [Plasticizers co-treated with Cosmetics co-treated with Flame Retardants co-treated with perfluorooctanoic acid co-treated with Phytoestrogens] results in increased expression of CTSH mRNA (PMID 33325755)
- [Plasticizers co-treated with Cosmetics co-treated with Flame Retardants co-treated with perfluorooctanoic acid co-treated with Phytoestrogens] results in decreased expression of CXCL12 mRNA (PMID 33325755)
- [Plasticizers co-treated with Cosmetics co-treated with Flame Retardants co-treated with perfluorooctanoic acid co-treated with Phytoestrogens] results in increased expression of DAB2 mRNA (PMID 33325755)
- [Plasticizers co-treated with Cosmetics co-treated with Flame Retardants co-treated with perfluorooctanoic acid co-treated with Phytoestrogens] results in decreased expression of DARS2 mRNA (PMID 33325755)
- [Industrial Waste results in increased abundance of Flame Retardants] which results in increased expression of DIO1 mRNA (PMID 31454572)
- [Plasticizers co-treated with Cosmetics co-treated with Flame Retardants co-treated with perfluorooctanoic acid co-treated with Phytoestrogens] results in decreased expression of DPYSL4 mRNA (PMID 33325755)
- [Plasticizers co-treated with Cosmetics co-treated with Flame Retardants co-treated with perfluorooctanoic acid co-treated with Phytoestrogens] results in increased expression of EFEMP1 mRNA (PMID 33325755)
- Flame Retardants binds to and results in decreased activity of ESR1 protein (PMID 23398518)
- Flame Retardants binds to and results in increased activity of ESR1 protein (PMID 23398518)
- [Plasticizers co-treated with Cosmetics co-treated with Flame Retardants co-treated with perfluorooctanoic acid co-treated with Phytoestrogens] results in increased expression of FAM210B mRNA (PMID 33325755)
- [Plasticizers co-treated with Cosmetics co-treated with Flame Retardants co-treated with perfluorooctanoic acid co-treated with Phytoestrogens] results in decreased expression of FGFRL1 mRNA (PMID 33325755)
- [Plasticizers co-treated with Cosmetics co-treated with Flame Retardants co-treated with perfluorooctanoic acid co-treated with Phytoestrogens] results in decreased expression of FKBP4 mRNA (PMID 33325755)
- [Plasticizers co-treated with Cosmetics co-treated with Flame Retardants co-treated with perfluorooctanoic acid co-treated with Phytoestrogens] results in decreased expression of FKBP5 mRNA (PMID 33325755)
- [Plasticizers co-treated with Cosmetics co-treated with Flame Retardants co-treated with perfluorooctanoic acid co-treated with Phytoestrogens] results in increased expression of FOXD3-AS1 mRNA (PMID 33325755)
- Flame Retardants promotes the reaction [gamma-Aminobutyric Acid results in increased activity of [GABRA1 protein binds to GABRB2 protein binds to GABRG2 protein]] (PMID 22547355)
- Flame Retardants results in increased activity of [GABRA1 protein binds to GABRB2 protein binds to GABRG2 protein] (PMID 22547355)
- [Plasticizers co-treated with Cosmetics co-treated with Flame Retardants co-treated with perfluorooctanoic acid co-treated with Phytoestrogens] results in decreased expression of GAL mRNA (PMID 33325755)
- [Plasticizers co-treated with Cosmetics co-treated with Flame Retardants co-treated with perfluorooctanoic acid co-treated with Phytoestrogens] results in increased expression of GDPD3 mRNA (PMID 33325755)
- [Plasticizers co-treated with Cosmetics co-treated with Flame Retardants co-treated with perfluorooctanoic acid co-treated with Phytoestrogens] results in increased expression of H1-2 mRNA (PMID 33325755)
- [Plasticizers co-treated with Cosmetics co-treated with Flame Retardants co-treated with perfluorooctanoic acid co-treated with Phytoestrogens] results in decreased expression of H19 mRNA (PMID 33325755)
- [Flame Retardants results in increased abundance of triphenyl phosphate] which results in decreased expression of IDH1 protein (PMID 39192017)
- [Flame Retardants results in increased abundance of tris(1,3-dichloro-2-propyl)phosphate] which results in decreased expression of IDH1 protein (PMID 39192017)
- [Plasticizers co-treated with Cosmetics co-treated with Flame Retardants co-treated with perfluorooctanoic acid co-treated with Phytoestrogens] results in decreased expression of IGFBP4 mRNA (PMID 33325755)
- [Plasticizers co-treated with Cosmetics co-treated with Flame Retardants co-treated with perfluorooctanoic acid co-treated with Phytoestrogens] results in decreased expression of IGSF1 mRNA (PMID 33325755)
- [Plasticizers co-treated with Cosmetics co-treated with Flame Retardants co-treated with perfluorooctanoic acid co-treated with Phytoestrogens] results in increased expression of IL1R1 mRNA (PMID 33325755)
- [Plasticizers co-treated with Cosmetics co-treated with Flame Retardants co-treated with perfluorooctanoic acid co-treated with Phytoestrogens] results in decreased expression of IL27RA mRNA (PMID 33325755)
- [Plasticizers co-treated with Cosmetics co-treated with Flame Retardants co-treated with perfluorooctanoic acid co-treated with Phytoestrogens] results in decreased expression of ISG20 mRNA (PMID 33325755)
- [Flame Retardants results in increased abundance of bis(1,3-dichloropropyl)phosphate] which affects the expression of ITGA1 protein (PMID 33677611)
- [Plasticizers co-treated with Cosmetics co-treated with Flame Retardants co-treated with perfluorooctanoic acid co-treated with Phytoestrogens] results in decreased expression of ITGA5 mRNA (PMID 33325755)
- [Plasticizers co-treated with Cosmetics co-treated with Flame Retardants co-treated with perfluorooctanoic acid co-treated with Phytoestrogens] results in decreased expression of KCNK6 mRNA (PMID 33325755)
- [Plasticizers co-treated with Cosmetics co-treated with Flame Retardants co-treated with perfluorooctanoic acid co-treated with Phytoestrogens] results in increased expression of LIMA1 mRNA (PMID 33325755)
- [Plasticizers co-treated with Cosmetics co-treated with Flame Retardants co-treated with perfluorooctanoic acid co-treated with Phytoestrogens] results in decreased expression of LINC00052 mRNA (PMID 33325755)
- [Plasticizers co-treated with Cosmetics co-treated with Flame Retardants co-treated with perfluorooctanoic acid co-treated with Phytoestrogens] results in increased expression of LINC01213 mRNA (PMID 33325755)
- [Plasticizers co-treated with Cosmetics co-treated with Flame Retardants co-treated with perfluorooctanoic acid co-treated with Phytoestrogens] results in decreased expression of ME1 mRNA (PMID 33325755)
- [Plasticizers co-treated with Cosmetics co-treated with Flame Retardants co-treated with perfluorooctanoic acid co-treated with Phytoestrogens] results in increased expression of MIPEP mRNA (PMID 33325755)
- [Flame Retardants results in increased abundance of bis(1-chloro-2-propyl)phosphate] which affects the expression of MMP1 protein (PMID 33677611)
- [Plasticizers co-treated with Cosmetics co-treated with Flame Retardants co-treated with perfluorooctanoic acid co-treated with Phytoestrogens] results in increased expression of MYO1B mRNA (PMID 33325755)
- Flame Retardants binds to and results in decreased activity of NR3C1 protein (PMID 23398518)
- [Plasticizers co-treated with Cosmetics co-treated with Flame Retardants co-treated with perfluorooctanoic acid co-treated with Phytoestrogens] results in decreased expression of NRGN mRNA (PMID 33325755)
- [Plasticizers co-treated with Cosmetics co-treated with Flame Retardants co-treated with perfluorooctanoic acid co-treated with Phytoestrogens] results in decreased expression of NUDC mRNA (PMID 33325755)
- [Plasticizers co-treated with Cosmetics co-treated with Flame Retardants co-treated with perfluorooctanoic acid co-treated with Phytoestrogens] results in decreased expression of OLFM1 mRNA (PMID 33325755)
- [Plasticizers co-treated with Cosmetics co-treated with Flame Retardants co-treated with perfluorooctanoic acid co-treated with Phytoestrogens] results in decreased expression of ORC1 mRNA (PMID 33325755)
- [Plasticizers co-treated with Cosmetics co-treated with Flame Retardants co-treated with perfluorooctanoic acid co-treated with Phytoestrogens] results in decreased expression of PDZK1 mRNA (PMID 33325755)
- Flame Retardants binds to and results in decreased activity of PGR protein (PMID 23398518)
- [Plasticizers co-treated with Cosmetics co-treated with Flame Retardants co-treated with perfluorooctanoic acid co-treated with Phytoestrogens] results in decreased expression of PGR mRNA (PMID 33325755)
- [Flame Retardants results in increased abundance of triphenyl phosphate] which results in increased expression of PLIN2 protein (PMID 39192017)
- [Flame Retardants results in increased abundance of triphenyl phosphate] which results in decreased expression of PLIN5 protein (PMID 39192017)
- Flame Retardants binds to and results in decreased activity of PPARG protein (PMID 23398518)
- Flame Retardants binds to and results in increased activity of PPARG protein (PMID 24786373)
- [Plasticizers co-treated with Cosmetics co-treated with Flame Retardants co-treated with perfluorooctanoic acid co-treated with Phytoestrogens] results in decreased expression of PPM1E mRNA (PMID 33325755)
- [Plasticizers co-treated with Cosmetics co-treated with Flame Retardants co-treated with perfluorooctanoic acid co-treated with Phytoestrogens] results in decreased expression of PRSS23 mRNA (PMID 33325755)
- [Plasticizers co-treated with Cosmetics co-treated with Flame Retardants co-treated with perfluorooctanoic acid co-treated with Phytoestrogens] results in decreased expression of PTP4A1 mRNA (PMID 33325755)
- [Plasticizers co-treated with Cosmetics co-treated with Flame Retardants co-treated with perfluorooctanoic acid co-treated with Phytoestrogens] results in increased expression of PTPRU mRNA (PMID 33325755)
- [Plasticizers co-treated with Cosmetics co-treated with Flame Retardants co-treated with perfluorooctanoic acid co-treated with Phytoestrogens] results in increased expression of RHOBTB2 mRNA (PMID 33325755)
- [Plasticizers co-treated with Cosmetics co-treated with Flame Retardants co-treated with perfluorooctanoic acid co-treated with Phytoestrogens] results in increased expression of RILPL2 mRNA (PMID 33325755)
- [Plasticizers co-treated with Cosmetics co-treated with Flame Retardants co-treated with perfluorooctanoic acid co-treated with Phytoestrogens] results in decreased expression of RNASEH2A mRNA (PMID 33325755)
- [Plasticizers co-treated with Cosmetics co-treated with Flame Retardants co-treated with perfluorooctanoic acid co-treated with Phytoestrogens] results in decreased expression of SDK2 mRNA (PMID 33325755)
- [Plasticizers co-treated with Cosmetics co-treated with Flame Retardants co-treated with perfluorooctanoic acid co-treated with Phytoestrogens] results in decreased expression of SERPINA3 mRNA (PMID 33325755)
- [Industrial Waste results in increased abundance of Flame Retardants] which results in decreased expression of SERPINA7 protein (PMID 31454572)
- [Plasticizers co-treated with Cosmetics co-treated with Flame Retardants co-treated with perfluorooctanoic acid co-treated with Phytoestrogens] results in increased expression of SERPINB1 mRNA (PMID 33325755)
- [Plasticizers co-treated with Cosmetics co-treated with Flame Retardants co-treated with perfluorooctanoic acid co-treated with Phytoestrogens] results in increased expression of SH3YL1 mRNA (PMID 33325755)
- [Plasticizers co-treated with Cosmetics co-treated with Flame Retardants co-treated with perfluorooctanoic acid co-treated with Phytoestrogens] results in decreased expression of SHCBP1 mRNA (PMID 33325755)
- [Plasticizers co-treated with Cosmetics co-treated with Flame Retardants co-treated with perfluorooctanoic acid co-treated with Phytoestrogens] results in decreased expression of SIAH2 mRNA (PMID 33325755)
- [Flame Retardants results in increased abundance of triphenyl phosphate] which results in increased expression of SLC2A1 protein (PMID 39192017)
- [Flame Retardants results in increased abundance of tris(1,3-dichloro-2-propyl)phosphate] which results in increased expression of SLC2A1 protein (PMID 39192017)
- [Flame Retardants results in increased abundance of triphenyl phosphate] which results in decreased expression of SLC2A2 protein (PMID 39192017)
- [Flame Retardants results in increased abundance of tris(1,3-dichloro-2-propyl)phosphate] which results in decreased expression of SLC2A2 protein (PMID 39192017)
- [Plasticizers co-treated with Cosmetics co-treated with Flame Retardants co-treated with perfluorooctanoic acid co-treated with Phytoestrogens] results in increased expression of SLC35C1 mRNA (PMID 33325755)
- [Plasticizers co-treated with Cosmetics co-treated with Flame Retardants co-treated with perfluorooctanoic acid co-treated with Phytoestrogens] results in increased expression of SLC38A1 mRNA (PMID 33325755)
- [Plasticizers co-treated with Cosmetics co-treated with Flame Retardants co-treated with perfluorooctanoic acid co-treated with Phytoestrogens] results in decreased expression of SLC3A2 mRNA (PMID 33325755)
- [Plasticizers co-treated with Cosmetics co-treated with Flame Retardants co-treated with perfluorooctanoic acid co-treated with Phytoestrogens] results in decreased expression of SLC7A5 mRNA (PMID 33325755)
- [Flame Retardants results in increased abundance of triphenyl phosphate] which results in decreased expression of SOD1 protein (PMID 39192017)
- [Flame Retardants results in increased abundance of tris(1,3-dichloro-2-propyl)phosphate] which results in decreased expression of SOD1 protein (PMID 39192017)
- Flame Retardants inhibits the reaction [SULT1E1 protein results in increased metabolism of Estradiol] (PMID 18161906)
- [Plasticizers co-treated with Cosmetics co-treated with Flame Retardants co-treated with perfluorooctanoic acid co-treated with Phytoestrogens] results in decreased expression of SYTL5 mRNA (PMID 33325755)
- [Plasticizers co-treated with Cosmetics co-treated with Flame Retardants co-treated with perfluorooctanoic acid co-treated with Phytoestrogens] results in increased expression of TEN1 mRNA (PMID 33325755)
- [Plasticizers co-treated with Cosmetics co-treated with Flame Retardants co-treated with perfluorooctanoic acid co-treated with Phytoestrogens] results in decreased expression of TFDP1 mRNA (PMID 33325755)
- Fulvestrant inhibits the reaction [Flame Retardants results in increased expression of TFF1 mRNA] (PMID 21457653)
- [Industrial Waste results in increased abundance of Flame Retardants] which results in decreased expression of THRA mRNA (PMID 31454572)
- [Plasticizers co-treated with Cosmetics co-treated with Flame Retardants co-treated with perfluorooctanoic acid co-treated with Phytoestrogens] results in decreased expression of TIPARP mRNA (PMID 33325755)
- [Industrial Waste results in increased abundance of Flame Retardants] which results in decreased expression of TSHB protein (PMID 31454572)
- Flame Retardants analog inhibits the reaction [Thyroxine binds to TTR protein] (PMID 29283575)
- Flame Retardants inhibits the reaction [Thyroxine binds to TTR protein] (PMID 18161906)
- [Plasticizers co-treated with Cosmetics co-treated with Flame Retardants co-treated with perfluorooctanoic acid co-treated with Phytoestrogens] results in decreased expression of TUBA4A mRNA (PMID 33325755)
